Pathway: N-acetylmuramate degradation
Organism: Microcystis aeruginosa (strain NIES-843 / IAM M-2473)

Class: Amino-sugar metabolism

Member: N-acetylmuramic acid 6-phosphate etherase, gene murQ (MAE_08000), UniProt B0JQG3, EC 4.2.1.126
  N-acetyl-D-muramate 6-phosphate + H2O = N-acetyl-D-glucosamine 6-phosphate + (R)-lactate [RHEA:26410]
  Function: Specifically catalyzes the cleavage of the D-lactyl ether substituent of MurNAc 6-phosphate, producing GlcNAc 6-phosphate and D-lactate.
  Evidence for the pathway: by sequence model
